# DNA ligase IV-Xrcc4-DNA-protein kinase complex
Organism: Mus musculus
Source: CORUM 5.0

Subunits:
- Lig4
- Prkdc
- Xrcc4